Cisplatin
Macaca mulatta, Comparative Toxicogenomics Database, MeSH D002945

Effects on cell and tissue processes:
- Cisplatin results in decreased cellular metabolic process, in Hepatocytes, Cells, Cultured (PMID 34509578)
- Cisplatin results in decreased cellular response to DNA damage stimulus, in Hepatocytes, Cells, Cultured (PMID 34509578)
